MNXR100312: Glycine amidinotransferase

Reaction: glycine (MNXM29) + L-arginine (MNXM739527) = guanidinoacetate (MNXM730869) + L-ornithine (MNXM741175)
Mass and charge balanced.
EC numbers: 2.1.4.1 (glycine amidinotransferase)

The same reaction in each source database:
- BiGG GLYAMDTR (Glycine amidinotransferase): Ornithine + Guanidinoacetate = L-Arginine + Glycine
- BiGG GLYAMDTRc (Glycine amidinotransferase (c)): Ornithine + Guanidinoacetate = L-Arginine + Glycine
- KEGG R00565 (L-arginine:glycine amidinotransferase): L-Arginine + Glycine <=> L-Ornithine + Guanidinoacetate
- MetaCyc GLYCINE-AMIDINOTRANSFERASE-RXN: L-arginine + glycine => L-ornithine + guanidinoacetate
- Rhea 13201: L-arginine + glycine = guanidinoacetate + L-ornithine
- SABIO-RK 975: Glycine + L-Arginine = L-Ornithine + Guanidinoacetate
- ModelSEED rxn00404 (L-Arginine:glycine amidinotransferase; L-arginine:glycine amidinotransferase; R00565; arginine-glycine amidinotransferase; arginine-glycine transamidinase; glycine amidinotransferase; glycine transamidinase): Glycine + L-Arginine = Ornithine + Glycocyamine
- ModelSEED rxn19855 (arginine-glycine transamidinase; GLYCINE-AMIDINOTRANSFERASE-RXN.m; L-Arginine:glycine amidinotransferase; L-arginine:glycine amidinotransferase; arginine-glycine amidinotransferase; glycine amidinotransferase; glycine transamidinase): Glycine + L-Arginine = Ornithine + Glycocyamine
- VMH GLYAMDTRc: Glycine + L-arginine => Ornithine + guanidinoacetic acid
